gallate degradation II

Source: MetaCyc pathway diagram

Processes:
1. gallate + O2 => 2-pyrone-4,6-dicarboxylate + H2O + H+
   catalysed by: P3,4O (PcaH, PcaG)
2. 2-pyrone-4,6-dicarboxylate + H2O <=> (1E)-4-oxobut-1-ene-1,2,4-tricarboxylate + H+
   catalysed by: LigI (inhibited by 5,5'-dithio-bis-2-nitrobenzoate, N-ethylmaleimide, Zn2+); ProL (inhibited by Cu2+, p-chloromercuribenzoate, Co2+, Zn2+, Hg2+, Mn2+); 2-pyrone-4,6-dicarboxylate hydrolase; PmdD (inhibited by Co2+, Cu2+, Zn2+, Mn2+)
3. (1E)-4-oxobut-1-ene-1,2,4-tricarboxylate => (1E,3E)-4-hydroxybuta-1,3-diene-1,2,4-tricarboxylate
   catalysed by: GalD
4. H2O + (1E,3E)-4-hydroxybuta-1,3-diene-1,2,4-tricarboxylate <=> 2-hydroxy-4-oxobutane-1,2,4-tricarboxylate
   catalysed by: ProH (inhibited by Zn2+, copper sulfate, p-chloromercuribenzoate, Hg2+); PmdE; LigJ (needs or is activated by cys) (inhibited by Hg2+); GalB
5. 2-hydroxy-4-oxobutane-1,2,4-tricarboxylate <=> pyruvate + oxaloacetate
   catalysed by: GalC (needs or is activated by Mg2+, Mn2+) (inhibited by oxaloacetate); PmdF; LigK (needs or is activated by Mg2+) (inhibited by Hg2+, oxaloacetate, N-ethylmaleimide); ProA (needs or is activated by Mg2+) (inhibited by p-chloromercuribenzoate, oxaloacetate, Hg2+)

Identifier: GALLATE-DEGRADATION-I-PWY
